Curated chemical-gene interactions, Comparative Toxicogenomics Database
Organism: Chamelea gallina

The compound results in increased expression of protein:
- ACT87E (PMID 12923779)

Compound: Aroclors (MeSH D001140)
